Candidate Homo sapiens genes, from OCR of the figure and alias matching: MAPK8, GPHA2, GPR4, MAPK10, MAPK1, MAPK11, TMEM54, MAPK14, MAPK13, MAPK12, CXCL10, MAPK3, MAPK9

Caption: The RGS protein Crg2 links the mating and cAMP signal transduction pathways in C. neoformans. The pheromone-responsive mating pathway is regulated by the pheromone receptor Ste3α, heterotrimeric G-protein Gpa2/Gpb1/Gpg1/2, and the RGS protein Crg1. The G-protein-coupled receptor homolog Gpr4, Gpa1/Gib2/Gpg1/Gpg2, and Crg2 govern the conserved cAMP signaling pathway to regulate differentiation and the production of virulence factors. The Gα protein Gpa3 mediates a distinct signaling pathway in mating that is negatively regulated by both Crg1 and Crg2. Both the mating and cAMP signaling pathways are important for fungal virulence. MFa/α, mating type a or α; MAPK, mitogen-activated protein kinase.
Paper: The RGS Protein Crg2 Regulates Pheromone and Cyclic AMP Signaling in Cryptococcus neoformans  . Gui Shen, et al. Eukaryot Cell. 2008 Sep;7(9):1540-1548. PMC2547063, FIG. 8
Pathway figure: RGS protein Crg2 links the mating and cAMP signal transduction pathways in C
